Caption: Hypoxia and CSE exposure of MH-S cells affects HIF-1α, altering HIF-1 signalling and affecting IL-17 signalling, and TNF signalling pathways. The genes that are significantly upregulated in these pathways are mainly enriched for the functions of inflammation (cytokines and chemokines), glycolysis (LDH, PDK), M1 polarization (iNOS), extracellular matrix remodelling (MMPs), and angiogenesis (VEGF). LDH, lactate dehydrogenase; PDK, pyruvate dehydrogenase kinase; TNF tumour necrosis factor; VEGF, vascular endothelial growth factor
Paper: Transcriptome reveals the landscape of alveolar macrophages exposed to combined hypoxia with cigarette smoke extract. Qing Liu, et al. Respir Res. 2025 Jul 10;26(NA). PMC12243345, F5
Pathway figure: Hypoxia and CSE exposure of MH-S cells affects HIF-1A, altering HIF-1 signalling and affecting IL-17 signalling, and TNF signalling pathways
